TRAF3IP1
Organism: Homo sapiens
Identifier: Q8TDR0
Protein name: Intraflagellar transport protein 54

Regulation collected from pathway and interaction resources:
AR (Androgen receptor) regulates transcription of TRAF3IP1 [HTRIdb; PMID 20610535]
Binding partners, no direction known: APP [HINT, InnateDB; PMID 21244100, 21832049]; DISC1 [HINT, HPRD, IntAct, Lit-BM-17, SPIKE; PMID 12812986, 17043677, 31413325, 17145710]; IFT20 [Lit-BM-17, SPIKE; PMID 17043677, 27173435, 17145710]; IL13RA1 [HPRD, InnateDB; PMID 12935900]; TRAF3 [HPRD, IntAct, Lit-BM-17, SPIKE; PMID 10791955, 22079989]

Intercellular roles and location: intracellular